Relations of Homo sapiens ZBTB21 in Comparative Toxicogenomics Database, through Pathway Commons
Gene-to-gene relations here were derived automatically, often by joining two papers through a shared chemical. They need not mean that one gene acts on the other.

ZBTB21 has its expression controlled by NOG [PMID 27188386]; TP53 [PMID 19946333].
ZBTB21 is affected by 15-acetyldeoxynivalenol [PMID 23792671]; 17beta-estradiol [PMID 31614463]; 2,2',4,4'-Tetrabromodiphenyl ether [PMID 19095052]; 2,3,7,8-tetrachlorodibenzodioxine [PMID 21570461, 21632981, 22298810]; 2-palmitoylglycerol [PMID 37199045]; CGP 52608 [PMID 28238834]; FR900359 [PMID 37730182]; Gold [PMID 25523186]; N(alpha)-methyl-L-tryptophan [PMID 31054353]; Silver [PMID 26014281]; T-2 toxin [PMID 31863870]; Zinc deficiency [PMID 18593933]; acrylamide [PMID 32763439]; antimycin A [PMID 33512557]; benzo[a]pyrene diol epoxide I [PMID 20018196]; bisphenol A [PMID 25047013, 25181051]; cadmium atom [PMID 35301059]; caffeine [PMID 35688186]; cisplatin [PMID 27594783]; coumarin [PMID 35688186]; crocidolite asbestos [PMID 18687144]; cyclosporin A [PMID 20106945, 25562108, 27989131]; deoxynivalenol [PMID 31863870]; dorsomorphin [PMID 27188386]; doxorubicin [PMID 29803840].
ZBTB21 is affected by ethyl methanesulfonate [PMID 23649840]; genistein [PMID 26865667]; leflunomide [PMID 28988120]; methyl methanesulfonate [PMID 23649840]; nickel atom [PMID 23195993]; paracetamol [PMID 21420995, 33387578]; quercetin [PMID 21632981]; sodium arsenite [PMID 28595984, 34032870]; sunitinib [PMID 31533062]; thapsigargin [PMID 29453283]; torcetrapib [PMID 23228038]; trichostatin A [PMID 24935251, 26272509, 27188386]; tunicamycin [PMID 29453283]; urethane [PMID 28818685]; valproic acid [PMID 23179753, 26272509, 27188386, 28001369, 29154799].
ZBTB21 is in a complex with RORA.